Regulation of the human catalytic subunit of telomerase (hTERT)
Regulation of the human catalytic subunit of telomerase (hTERT). Michael Daniel, et al. Gene. ;498(2):135-146. PMC3312932, F2

The principal protein-protein interactions that regulate hTERT involve cross-regulation between hTERT and the cell cycle, carried out largely by cyclin/cdk complexes and transcription factors that bind to the hTERT promoter. The cyclic nature of the cell cycle is reflected in the dual role of E2F-1 as both repressor and activator. Major regulatory pathways exert either repressive, as in the case of the TGF-b pathway, or activating influence on both the cell cycle and hTERT expression. The PI3K/Akt, NF-kB and MAP kinase pathways all activate. In addition, estrogen (E2) bound to estrogen receptor ERa blocks the repressive activity of the TGF-b pathway, as does cyclin/cdk phosphorylation of p107. In a positive feedback loop, expression of hTERT activates the PI3K/Akt pathway, which activates the cell cycle by MAD1 and p53 degradation, activates the NF-kB pathway and potentially blocks the TGF-b pathway. Arrow shapeMeaningDeltaIncrease, transcribe, synergy or assembleDiamondActivateTDecrease or blockBallDegrade

Possible Homo sapiens genes, matched automatically to the figure's text: E2F4, SMAD3, INHBC, SP1, E2F1, CDC25A, SMAD4, TERT, IGF2, MNT, CTCF, MDM2, MTOR
